eltrombopag
Homo sapiens, Comparative Toxicogenomics Database, MeSH C520809

Interactions in context:
- eltrombopag binds to and results in increased activity of MPL protein (PMID 21646437)

Effects on cell and tissue processes:
- eltrombopag results in increased cell population proliferation, in Blood Platelets (PMID 28943563)
